# probable ferredoxin (PA3490); also called rnfB

Organism: Pseudomonas aeruginosa PAO1
Location: Cytoplasmic
General function: electron transport chain
Specific function: iron-sulfur cluster binding, electron carrier activity